Relations of Homo sapiens UAP1 in Recon X, through Pathway Commons
These relations were computed from reaction records, so a cited paper may support only one of the underlying steps.

UAP1 catalyses a step that follows the step catalysed by ACOT8 [PMID 179827, 9305892, 9603950]; CMPK1 [PMID 9603950, 10462544, 11912132]; NME1 [PMID 8025165, 9603950, 9924799]; NME2 [PMID 8025165, 9603950, 9924799]; NME3 [PMID 8025165, 9603950]; NME6 [PMID 8025165, 9603950]; PGM3 [PMID 8025165, 9603950, 11004509, 11707391, 12174217]; SI [PMID 9603950, 11945275]; UGP2 [PMID 9119383, 9603950].
UAP1 catalyses a step that precedes the step catalysed by DPAGT1 [PMID 8025165, 9451016, 9603950, 11707391, 12872255, 22492991 and 1 more]; DPM2 [PMID 7680492, 8193350, 8407896, 8806613, 8900170, 9325057 and 10 more]; GALE [PMID 8025165, 9603950, 15175331]; GNE [PMID 7252518, 8025165, 9603950, 10330343, 10334995, 10431835 and 7 more]; HAS2 [PMID 8025165, 8651928, 8798477, 8798544, 9083017, 9603950 and 1 more]; HAS3 [PMID 8025165, 8651928, 8798477, 8798544, 9083017, 9603950 and 1 more]; PIGA [PMID 7680492, 8025165, 8193350, 8407896, 8806613, 8900170 and 11 more]; PIGC [PMID 7680492, 8025165, 8193350, 8407896, 8806613, 8900170 and 11 more]; PIGH [PMID 7680492, 8025165, 8193350, 8407896, 8806613, 8900170 and 11 more]; PIGP [PMID 7680492, 8025165, 8193350, 8407896, 8806613, 8900170 and 11 more]; PIGQ [PMID 7680492, 8025165, 8193350, 8407896, 8806613, 8900170 and 11 more]; SLC35D2 [PMID 9603950, 10393322, 11707391, 15082721, 15607426].
UAP1 controls consumption of 2-acetamido-2-deoxy-D-glucopyranose 1-phosphate [PMID 9603950]; UTP(4-) [PMID 8025165, 9603950, 11707391].
UAP1 controls production of UDP-N-acetyl-alpha-D-glucosamine(2-) [PMID 8025165, 9603950, 11707391].